# proto-oncogene tyrosine-protein kinase ROS
KEGG ortholog K05088
Symbol: ROS1
EC: 2.7.10.1

Pathways:
- MAPK signaling pathway - fly (map04013)

Diseases:
- Non-small cell lung cancer (H00014)

Functional classification:
- KEGG Orthology (KO) > Brite Hierarchies > Protein families: metabolism > Protein kinases
- Enzymes > 2. Transferases > 2.7  Transferring phosphorus-containing groups > 2.7.10  Protein-tyrosine kinases > 2.7.10.1  receptor protein-tyrosine kinase
- Protein kinases > Receptor tyrosine kinases (RTK) > ROS family

Genes in model organisms:
- Homo sapiens (human): ROS1
- Mus musculus (house mouse): Ros1
- Drosophila melanogaster (fruit fly): sev
- Caenorhabditis elegans (nematode): rol-3
- Rattus norvegicus (rat): Ros1
- Danio rerio (zebrafish): ros1

References:
- Zeng L et al. Vav3 mediates receptor protein tyrosine kinase signaling, regulates GTPase activity, modulates cell morphology, and induces cell transformation. Mol Cell Biol 20:9212-24 (2000) doi:10.1128/MCB.20.24.9212-9224.2000
- Birchmeier C et al. Characterization of ROS1 cDNA from a human glioblastoma cell line. Proc Natl Acad Sci U S A 87:4799-803 (1990) PMID:2352949
